Msi2: innate immunity interactions
Curated in InnateDB. Organism: Mus musculus.

Sox2 physically associates with Msi2 gene (physical association; Msi2 DNA). chromatin immunoprecipitation assay, squamous epithelial cell, squamous cell carcinoma cell, PMID 24909994